Pathway figure: Associated factors, core mechanisms, and intervention methods of AD
Paper: Three-dimensional interactive network: Mitochondrial-metabolic-calcium homeostasis driving Alzheimer’s disease. Tingting Liu, et al. Genes Dis. 2026 May;13(3). PMC12874427, F1

Caption: Associated factors, core mechanisms, and intervention methods of AD. In terms of pathogenic factors, it includes lactic acid accumulation/acidosis, respiratory chain inhibition, mitochondrial fragmentation, apoptosis and neuroinflammation, calcium imbalance/ATP reduction/ROS increase, and neuronal dysfunction, which can induce the disease. In terms of pathogenesis, mitochondrial dysfunction, calcium imbalance, and metabolic disorders are the key factors, and the disease process is mediated through signaling pathways such as PI3K/AKT/GSK-3β. Intervention strategies include therapeutic directions such as mitochondrial protectants, autophagy regulators, gene therapy, and lipid regulation
